MNXR163097: Metabolism (Formation/Degradation) of TrpThrIle

Reaction: L-threonine (MNXM142) + L-isoleucine (MNXM728337) + L-tryptophan (MNXM741553) = Tryptophanyl-Threonyl-Isoleucine (MNXM744950) + 2 H2O (WATER)
Mass and charge balanced.

The same reaction in each source database:
- BiGG TRPTHRILEr (Metabolism (Formation/Degradation) of TrpThrIle): L-Isoleucine + L-Threonine + L-Tryptophan = 2 H2O H2O + Tryptophanyl-Threonyl-Isoleucine
